Synthetic Pathway Used to Prepare Precursor 8 of the Phosphinic Inhibitor RXPA380
Design, Synthesis, and Study of a Novel RXPA380–Proline Hybrid (RXPA380-P) as an Antihypertensive Agent. Moaz M. Abdou, et al. ACS Omega. 2022 Oct 4;7(39):35035-35043. PMC9535653, S1
